Candidate Homo sapiens genes, from OCR of the figure and alias matching: AR, BAX, MDM2
Candidate Mus musculus genes, from OCR of the figure and alias matching: Ar, Bax, Mdm2

Caption: aPPD inhibits AR signaling pathway via inhibition of a site in the AR N-terminal domain. aPPD upregualted p21, p27, Bax and cleaved Caspase 3 levels in C4-2 tumors. The AR downregulation appears to be secondary to suppression of MDM2 in aPPD treated mice. aPPD binds to MDM2 proteins and activate p53 apoptosis signaling pathway, thus induce apoptosis and cell cycle arrest. This may result from indirect inhibition of the MDM2 by aPPD metabolite. Probably these levels of aPPD metabolites may be sufficient to promote p53 activation as well. An amino-terminal domain (NTD), DNA-binding domain (DBD), hinge region (H), ligand-binding domain (LBD). Mouse double minute (MDM2).
Paper: 20(S)-protopanaxadiol regio-selectively targets androgen receptor: anticancer effects in castration-resistant prostate tumors. Mohamed Ben-Eltriki, et al. Oncotarget. 2018 Apr 20;9(30):20965-20978. PMC5940378, F7
Pathway figure: Proposed aPPD anti-prostate cancer mechanism
